Pathway figure: Exogenous Fatty Acid Metabolism in Bacteria
Paper: Exogenous Fatty Acid Metabolism in Bacteria. Jiangwei Yao, et al. Biochimie. ;141:30-39. PMC5665373, F2

Caption: E. coli and other Gammaproteobacteria utilize the PlsB pathway for the synthesis of phosphatidic acid. Phosphatidic acid is synthesized from the successive acylation of G3P by the sn-glycerol-3-phosphate acyltransferase PlsB and 1-acyl-sn-glycerol-3-phosphate acyltransferase PlsC in E. coli. Both PlsB and PlsC are integral membrane enzymes. Exogenous fatty acids are converted into acyl-CoA by the acyl-CoA synthetase (FadD) and metabolically compartmentalized from endogenously synthesized acyl-ACP. Exogenous fatty acid is used for phospholipid synthesis because both acyltransferases in E. coli use either acyl-ACP or acyl-CoA of the appropriate length as acyl donors. Acyl-CoA can also be broken down via β-oxidation to generate acetyl-CoA and energy. Exogenous fatty acid is also used by the 2-acylglycerophosphoethanolamine acyltransferase (Aas) to reacylate lysophospholipids generated by lipoprotein synthesis. This reacylation reaction proceeds through an acyl-ACP intermediate, but the acyl-ACP cannot dissociate from the Aas complex and is used only for the reacylation reaction. Exogenous fatty acids cannot rescue inhibition of endogenous fatty acid synthesis in E. coli because β-hydroxyacyl-ACP generated by FASII is required for the synthesis of essential lipopolysaccharides. A pathway to generate β-hydroxyacyl-ACP from exogenous fatty acids does not exist.
